RHEA:49416: alpha-D-ribose-1-phosphate 5-kinase (ADP)

Enzyme classification: EC 2.7.1.212, alpha-D-ribose-1-phosphate 5-kinase (ADP)
Equation: alpha-D-ribose 1-phosphate + ADP = alpha-D-ribose 1,5-bisphosphate + AMP + H(+)
Left side:
- alpha-D-ribose 1-phosphate [α-D-ribose 1-phosphate(2−)]: CHEBI:57720; formula C5H9O8P, charge -2; SMILES O=P([O-])([O-])O[C@H]1O[C@H](CO)[C@@H](O)[C@H]1O
- ADP [ADP(3−)]: CHEBI:456216; formula C10H12N5O10P2, charge -3; SMILES Nc1ncnc2c1ncn2[C@@H]1O[C@H](COP(=O)([O-])OP(=O)([O-])[O-])[C@@H](O)[C@H]1O
Right side:
- alpha-D-ribose 1,5-bisphosphate [α-D-ribose 1,5-bisphosphate(4−)]: CHEBI:68688; formula C5H8O11P2, charge -4; SMILES O=P([O-])([O-])OC[C@H]1O[C@H](OP(=O)([O-])[O-])[C@H](O)[C@@H]1O
- AMP [adenosine 5'-monophosphate(2−)]: CHEBI:456215; formula C10H12N5O7P, charge -2; SMILES Nc1ncnc2c1ncn2[C@@H]1O[C@H](COP(=O)([O-])[O-])[C@@H](O)[C@H]1O
- H(+) [hydron]: CHEBI:15378; formula H, charge 1; SMILES [H+]
Reaction SMILES (left to right): O=P([O-])([O-])O[C@H]1O[C@H](CO)[C@@H](O)[C@H]1O.NC1=NC=NC2=C1N=CN2[C@@H]1O[C@H](COP(=O)([O-])OP(=O)([O-])[O-])[C@@H](O)[C@H]1O>>O=P([O-])([O-])OC[C@H]1O[C@H](OP(=O)([O-])[O-])[C@H](O)[C@@H]1O.NC1=NC=NC2=C1N=CN2[C@@H]1O[C@H](COP(=O)([O-])[O-])[C@@H](O)[C@H]1O.[H+]
Status: approved, chemically balanced.
Cross-references: MetaCyc RXN-17377; KEGG R11535

Enzymes curated in Swiss-Prot (1 proteins, 1 organisms):
- Thermococcus kodakarensis (strain ATCC BAA-918 / JCM 12380 / KOD1) (Pyrococcus kodakaraensis (strain KOD1)): TK2029, ADP-dependent ribose-1-phosphate kinase (Q5JDG9; experimental; PMID:25822915)

Literature: PMID:25822915
